Data on one enzyme class from the literature (BRENDA) (part 4 of 5)
Reaction: 1-deoxy-L-glycero-tetrulose 4-phosphate + 5-amino-6-(D-ribitylamino)uracil = 6,7-dimethyl-8-(D-ribityl)lumazine + 2 H2O + phosphate

Sciutto, E.; Toledo, A.; Cruz, C.; Rosas, G.; Meneses, G.; Laplagne, D.; Ainciart, N.; Cervantes, J.; Fragoso, G.; Goldbaum, F.A. Brucella spp. lumazine synthase: a novel antigen delivery system (2005), Vaccine, 23, 2784-2790.
Organisms: Brucella sp.
Substrates and products: 5-amino-6-(1-D-ribitylamino)pyrimidine-2,4(1H,3H)-dione + (S)-2-hydroxy-3-oxobutyl dihydrogen phosphate -> 6,7-dimethyl-8-(1-D-ribityl)lumazine + phosphate + 2 H2O
Application: medicine (lumazine synthase is a potent delivery system for the improvement of subunit vaccines)

Bellido, D.; Craig, P.O.; Mozgovoj, M.V.; Gonzalez, D.D.; Wigdorovitz, A.; Goldbaum, F.A.; Dus Santos, M.J. Brucella spp. lumazine synthase as a bovine rotavirus antigen delivery system (2009), Vaccine, 27, 136-145.
Organisms: Brucella sp.
Application: medicine (feasibility of using Brucella spp. lumazine synthase as a novel and effective delivery system to induce a protective immune response against rotavirus disease. In particular, previous results showing the plasticity of the Brucella spp. lumazine synthase scaffold for the production of polyvalent chimeras suggest that VP8 from different strains can be coupled to Brucella spp. lumazine synthase in order to elicit wide-protecting neutralizing antibodies against different field strains of rotavirus)

Morgunova, E.; Illarionov, B.; Saller, S.; Popov, A.; Sambaiah, T.; Bacher, A.; Cushman, M.; Fischer, M.; Ladenstein, R. Structural study and thermodynamic characterization of inhibitor binding to lumazine synthase from Bacillus anthracis (2010), Acta Crystallogr. Sect. D, 66, 1001-1011.
Organisms: Bacillus anthracis
Inhibitors (-): 4-(6-chloro-2,4-dioxo-1,2,3,4-tetrahydropyrimidine-5-yl)-n-butyl 1-phosphate (competitive); 5-(6-chloro-2,4-dioxo-1,2,3,4-tetrahydropyrimidin-5-yl)-5-oxopentyl phosphate (competitive); 5-(6-chloro-2,4-dioxo-1,2,3,4-tetrahydropyrimidine-5-yl)-n-pentyl 1-phosphonate (competitive)
Ki: 0.000023 mM for 4-(6-chloro-2,4-dioxo-1,2,3,4-tetrahydropyrimidine-5-yl)-n-butyl 1-phosphate (pH 7.0, temperature not specified in the publication); 0.00014 mM for 5-(6-chloro-2,4-dioxo-1,2,3,4-tetrahydropyrimidin-5-yl)-5-oxopentyl phosphate (pH 7.0, temperature not specified in the publication); 0.00043 mM for 5-(6-chloro-2,4-dioxo-1,2,3,4-tetrahydropyrimidine-5-yl)-n-pentyl 1-phosphonate (pH 7.0, temperature not specified in the publication)
Crystal structure: to 3.5 A resolution. Structure reveals the icosahedral symmetry of the enzyme. Structure-based modeling of inhibitors 4-(6-chloro-2,4-dioxo-1,2,3,4-tetrahydropyrimidine-5-yl)-n-butyl 1-phosphate, 5-(6-chloro-2,4-dioxo-1,2,3,4-tetrahydropyrimidine-5-yl)-n-pentyl 1-phosphonate, 5-(6-chloro-2,4-dioxo-1,2,3,4-tetrahydropyrimidine-5-yl)-6-keton-hexyl 1-phosphate in the active site

Kumar, P.; Singh, M.; Karthikeyan, S. Crystal structure analysis of icosahedral lumazine synthase from Salmonella typhimurium, an antibacterial drug target (2011), Acta Crystallogr. Sect. D, 67, 131-139.
Organisms: Salmonella enterica subsp. enterica serovar Typhimurium
Substrates and products: 5-amino-6-ribitylamino-2,4-(1H,3H)-pyrimidinedione + 3,4-dihydroxy-2-butanone 4-phosphate -> 6,7-dimethyl-8-ribityllumazine + 2 H2O + phosphate
Subunits: x * 16008, calculated, x * 17000-18000, SDS-PAGE, x * 18100, MALDI-TOF
Molecular weight: 16008 Da (x * 16008, calculated, x * 17000-18000, SDS-PAGE, x * 18100, MALDI-TOF); 18100 Da (x * 16008, calculated, x * 17000-18000, SDS-PAGE, x * 18100, MALDI-TOF)
Crystal structure: at 3.57 A resolution. Crystals belong to monoclinic space group P21, with 60 subunits per asymmetric unit, packed as an icosahedron. Enzyme contains an N-terminal proline residue

Talukdar, A.; Morgunova, E.; Duan, J.; Meining, W.; Foloppe, N.; Nilsson, L.; Bacher, A.; Illarionov, B.; Fischer, M.; Ladenstein, R.; Cushman, M. Virtual screening, selection and development of a benzindolone structural scaffold for inhibition of lumazine synthase (2010), Bioorg. Med. Chem., 18, 3518-3534.
Organisms: Mycobacterium tuberculosis
Inhibitors (-): 2-(2-oxo-1,2-dihydrobenzo[cd]indole-6-sulfonamido)acetic acid (possible lead compound for inhibitor screening); 4-(2-oxo-1,2-dihydrobenzo[cd]indole-6-sulfonamido)butyl dihydrogen phosphate (mixed inhibition); 4-(6-chloro-2,4-dioxo-1,2,3,4-tetrahydropyrimidin-5-yl)butyl dihydrogen phosphate (molecular modeling of binding to luminazine synthase. The main forces stabilizing the complex with the enzyme involve pi-pi stacking interactions with Trp27 and hydrogen bonding of the phosphates with Arg128, the backbone nitrogens of Gly85 and Gln86, and the side chain hydroxyl of Thr87)
Ki: 0.038 mM for 4-(2-oxo-1,2-dihydrobenzo[cd]indole-6-sulfonamido)butyl dihydrogen phosphate (pH 7.0, 27°C); 0.07 mM for 2-(2-oxo-1,2-dihydrobenzo[cd]indole-6-sulfonamido)acetic acid (pH 7.0, 27°C)
Crystal structure: molecular modeling of binding of inhibitor 4-(6-chloro-2,4-dioxo-1,2,3,4-tetrahydropyrimidin-5-yl)butyl dihydrogen phosphate to luminazine synthase. The main forces stabilizing the complex with the enzyme involve pi-pi stacking interactions with Trp27 and hydrogen bonding of the phosphates with Arg128, the backbone nitrogens of Gly85 and Gln86, and the side chain hydroxyl of Thr87

Tuan, P.A.; Kim, J.K.; Lee, S.; Chae, S.C.; Park, S.U. Riboflavin accumulation and characterization of cDNAs encoding lumazine synthase and riboflavin synthase in bitter melon (Momordica charantia) (2012), J. Agric. Food Chem., 60, 11980-11986.
Organisms: Momordica charantia
Expression: enzyme is constitutively expressed, with the strongest expression levels observed during the last stage of fruit ripening and correlating with the highest level of riboflavin content
Localisation: plastid (sequence contains an N-terminal extension representing a plastid-targeting sequence)
Source tissue: flower (high expression); leaf (high expression in young leaf)
Subunits: x * 23230, calculated
Molecular weight: 23230 Da (x * 23230, calculated)

Talukdar, A.; Zhao, Y.; Lv, W.; Bacher, A.; Illarionov, B.; Fischer, M.; Cushman, M. O-Nucleoside, S-nucleoside, and N-nucleoside probes of lumazine synthase and riboflavin synthase (2012), J. Org. Chem., 77, 6239-6261.
Organisms: Bacillus subtilis, Mycobacterium tuberculosis, Schizosaccharomyces pombe
Inhibitors (-): 8-[[(2S,3S,4R)-2,3,4,5-tetrahydroxypentyl]amino]tetrahydropteridine-2,4,6,7(1H,3H)-tetrone (competitive) [Bacillus subtilis, Mycobacterium tuberculosis]; ethyl [(2,4-dioxo-6-[[(2S,3S,4R)-2,3,4,5-tetrahydroxypentyl]amino]-1,2,3,4-tetrahydropyrimidin-5-yl)amino](oxo)acetate (competitive) [Bacillus subtilis]; ethyl [(2,4-dioxo-6-[[(2S,3S,4R)-2,3,4,5-tetrahydroxypentyl]amino]-1,2,3,4-tetrahydropyrimidin-5-yl)amino](oxo)acetate (partial inhibition) [Mycobacterium tuberculosis]; ethyl [(2,4-dioxo-6-[[(2S,3S,4R)-2,3,4,5-tetrahydroxypentyl]amino]-1,2,3,4-tetrahydropyrimidin-5-yl)amino](oxo)acetate (mixed type inhibition) [Schizosaccharomyces pombe]
Ki: 0.0011 mM for ethyl [(2,4-dioxo-6-[[(2S,3S,4R)-2,3,4,5-tetrahydroxypentyl]amino]-1,2,3,4-tetrahydropyrimidin-5-yl)amino](oxo)acetate (pH 7.0, 27°C) [Schizosaccharomyces pombe]; 0.0014 mM for 8-[[(2S,3S,4R)-2,3,4,5-tetrahydroxypentyl]amino]tetrahydropteridine-2,4,6,7(1H,3H)-tetrone (pH 7.0, 27°C) [Mycobacterium tuberculosis]; 0.004 mM for ethyl [(2,4-dioxo-6-[[(2S,3S,4R)-2,3,4,5-tetrahydroxypentyl]amino]-1,2,3,4-tetrahydropyrimidin-5-yl)amino](oxo)acetate (pH 7.0, 27°C) [Mycobacterium tuberculosis]; 0.0078 mM for 8-[[(2S,3S,4R)-2,3,4,5-tetrahydroxypentyl]amino]tetrahydropteridine-2,4,6,7(1H,3H)-tetrone (pH 7.0, 27°C) [Bacillus subtilis]; 0.607 mM for ethyl [(2,4-dioxo-6-[[(2S,3S,4R)-2,3,4,5-tetrahydroxypentyl]amino]-1,2,3,4-tetrahydropyrimidin-5-yl)amino](oxo)acetate (pH 7.0, 27°C) [Bacillus subtilis]

Bonomi, H.; Marchesini, M.; Klinke, S.; Ugalde, J.; Zylberman, V.; Ugalde, R.; Comerci, D.; Goldbaum, F. An atypical riboflavin pathway is essential for Brucella abortus virulence (2010), PLoS ONE, 5, e9435.
Organisms: Brucella abortus
Function: physiological function (disruption mutants of either isform RibH1 or RibH2 obtained without any major difficulty, are not auxotrophic for riboflavin and grow at wild-type rates in both rich and minimal media. A double mutant lacking both RibH1 and RibH2 activity is not viable); physiological function (disruption mutants of either isform RibH1 or RibH2 obtained without any major difficulty, are not auxotrophic for riboflavin and grow at wild-type rates in both rich and minimal media. A double mutant lacking both RibH1 and RibH2 activity is not viable. For virulence, at least one isoform must be present for Brucella abortus survival and RibH2 and not RibH1 is essential for intracellular survival due to its luminazine synthase activity in vivo.)
Variants: W22A (single amino acid mutation located in the active site of the endogenous RibH2. Mutant lacks enzymatic activity but its stability and structure are unaltered)

Shankar, M.; Wilbanks, S.M.; Nakatani, Y.; Monk, B.C.; Tyndall, J.D. Catalysis product captured in lumazine synthase from the fungal pathogen Candida glabrata (2013), Acta Crystallogr. Sect. D, 69, 1580-1586.
Organisms: [Candida] glabrata
Function: physiological function (the enzyme 6,7-dimethyl-8-(d-ribityl)lumazine synthase is part of the riboflavin biosynthesis pathway essential to fungi and bacteria)
Subunits: decamer (10 * 19548, His-tagged enzyme, (alpha5)2, a dimer of homopentamers with one in five subunits containing a product molecule from the catalytic reaction)
Molecular weight: 97770 Da (MALDI-TOF mass spectromety)
Crystal structure: purified recombinant enzyme, hanging drop vapour diffusion method, mixing of 200 nl 8.4 mg/ml protein in 100 mM potassium phosphate, pH 7.5, and 150 mM NaCl, with 200 nl of reservoir solution containing 1.6 M ammonium sulfate, 100 mM sodium acetate pH 5.5, 100 mM sodium chloride, and equilibration against 0.1 ml reservoir solution, X-ray diffraction structure determination and analysis at 2.24 A resolution
Cloning: gene RIB4A, recombinant expression of His-tagged enzyme in Escherichia coli
Purification: gene RIB4A, recombinant His-tagged enzyme from Escherichia coli by nickel affinityy chromatography, gel filtration and ultrafiltration
Application: drug development (the enzyme is a potential drug target for the development of broad-spectrum antifungal drugs)

Du, Z.; Li, X.; Wang, J. Immunogenicity analysis of a novel subunit vaccine candidate molecule - recombinant L7/L12 ribosomal protein of Brucella suis (2016), Appl. Biochem. Biotechnol., 179, 1445-1455.
Organisms: Brucella suis
Function: physiological function (Brucella lumazine synthase (BLS) molecule is a favorable transport vector for antigenic protein)
Cloning: gene ribH2, recombinant coexpression of protein rL7/L12 with enzyme BLS as fusion protein in Escherichia coli strain BL21(DE3). The Bs-l7/l12 gene is cloned into a specific pET-28-a expression vector, which is inserted by the Brucella lumazine synthase enzyme gene, to form the pET-28-a-l7/l12-bls fusion gene expression vector
Purification: recombinant Bs-l7/l12-BLS fusion protein from Escherichia coli strain BL21(DE3)
Application: medicine (Brucella suis lumazine synthase (BLS) molecule is a favorable transport vector for antigenic protein, e.g. rL7/L12-BLS fusion protein, in vaccination, e.g. for antibody production in Oryctolagus cuniculus. The BLS molecule also has adjuvant property for improving immunity stimulation effects, when a foreign protein antigen is covalently attached to it)

Birkenmeier, M.; Neumann, S.; Roeder, T. Kinetic modeling of riboflavin biosynthesis in Bacillus subtilis under production conditions (2014), Biotechnol. Lett., 36, 919-928.
Organisms: Bacillus subtilis
Natural substrates and products: 5-amino-6-ribitylamino-2,4(1H,3H)-pyrimidinedione + 3,4-dihydroxy-2-butanone 4-phosphate -> 6,7-dimethyl-8-ribityllumazine + 2 H2O + phosphate
KM: steady-state kinetics, and kinetic modelling of the interaction of the single enzymes and identification of rate-limiting steps in the biosynthetic pathway, detailed overview
Function: metabolism (the enzyme is involved in the riboflavin biosynthesis pathway. The RibA protein is rate limiting in the pathway, reductase activity of RibG and lumazine synthase (RibH) might be the next most limiting steps. Computational minimization of the enzyme concentrations of the pathway suggests the need for a greater RibH enzyme concentration (0.251 mM) compared with the other enzymes (RibG 0.188 mM, RibB 0.023 mM). Kinetic modelling of the interaction of the single enzymes and identification of rate-limiting steps in the biosynthetic pathway. The potential order of enzyme limitation under increasing RibA concentration is as follows: the reductase activity of RibG and the lumazine synthase (RibH) are rather more limiting than riboflavin synthase (RibB) and the deaminase activity of RibG); physiological function (the enzyme is involved in the riboflavin biosynthesis pathway. Riboflavin or vitamin B2 is the precursor of the flavin cofactors flavin mononucleotide (FMN) and flavin adenine dinucleotide (FAD), and is used commercially as an animal feed supplement and as a food colorant (E101))
Application: synthesis (Bacillus subtilis is used for riboflavin production, also involving the enzyme RibH)

Ladenstein, R.; Fischer, M.; Bacher, A. The lumazine synthase/riboflavin synthase complex: shapes and functions of a highly variable enzyme system (2013), FEBS J., 280, 2537-2563.
Organisms: Aquifex aeolicus, Bacillus subtilis, Brucella abortus, Saccharomyces cerevisiae
Reaction and mechanism: 1-deoxy-L-glycero-tetrulose 4-phosphate + 5-amino-6-(D-ribitylamino)uracil = 6,7-dimethyl-8-(D-ribityl)lumazine + 2 H2O + phosphate (critical involvement of the active-site residues Phe22, His88 and Arg127 in substrate binding and catalysis) [Bacillus subtilis]
Natural substrates and products: 1-deoxy-L-glycero-tetrulose 4-phosphate + 5-amino-6-(D-ribitylamino)uracil -> 6,7-dimethyl-8-(D-ribityl)lumazine + 2 H2O + phosphate [Bacillus subtilis, Saccharomyces cerevisiae, Aquifex aeolicus, Brucella abortus]
Substrates and products: critical involvement of the active-site residues Phe22, His88 and Arg127 in substrate binding and catalysis [Bacillus subtilis]
Inhibitors (-): 3-(7-hydroxy-8-ribityllumazine-6-yl)propionic acid (binding structure, overview) [Aquifex aeolicus]
Function: evolution (in Bacillaceae, lumazine synthase and riboflavin synthase form a structurally unique complex comprising an icosahedral shell of 60 lumazine synthase subunits and a core of three riboflavin synthase subunits, whereas many other bacteria have empty lumazine synthase capsids, fungi, Archaea and some eubacteria have pentameric lumazine synthases, and the riboflavin synthases of Archaea are paralogues of lumazine synthase. The quaternary structure of the icosahedral beta subunit capsids undergoes drastic changes, resulting in formation of large, quasi-spherical capsids) [Bacillus subtilis, Aquifex aeolicus, Brucella abortus]; metabolism (the xylene ring of riboflavin (vitamin B2) is assembled from two molecules of 3,4-dihydroxy-2-butanone 4-phosphate by a mechanistically complex process that is jointly catalyzed by lumazine synthase and riboflavin synthase as part of the riboflavin pathway, overview) [Bacillus subtilis, Saccharomyces cerevisiae, Aquifex aeolicus, Brucella abortus]; modelling of the lumazine synthase/riboflavin synthase complex [Bacillus subtilis]; physiological function (the enzyme is a strong Brucella antigen) [Brucella abortus]
Variants: homotopical sequence insertion into icosahedral lumazine synthase resulting in large particles. Mutations at the phosphate binding site Arg127 perturb enzymatic activity and also capsid assembly. The central channel of the pentameric building blocks appear significantly widened, indicating that the mode of interaction between the pentamer units and the topology of the subunit interfaces must have undergone significant changes, overview [Aquifex aeolicus]; R127H (site-directed mutagenesis, the mutant shows 37% reduced activity compared to the wild-type enzyme) [Aquifex aeolicus]; R127K (site-directed mutagenesis, the mutant shows 91% reduced activity compared to the wild-type enzyme) [Aquifex aeolicus]
Subunits: decamer (the d5-symmetric protein is a dimer of pentamers) [Brucella abortus]; structure analysis and comparisons, overview [Bacillus subtilis, Saccharomyces cerevisiae, Aquifex aeolicus, Brucella abortus]; pentamer (the lumazine protein folds into two closely similar domains) [Bacillus subtilis]; pentamer (the lumazine protein folds into two closely similar domains, the enzyme forms a dodecamer of pentamers, electrostatic model calculations) [Saccharomyces cerevisiae, Aquifex aeolicus]
Stability: role of electrostatic interactions for the stability of beta60 enzyme particles, pentamers of beta subunits have maximal stability at a pH of approximately pH 8.0 and are more stable than dimers or trimers [Aquifex aeolicus]
Crystal structure: substrate binding site structure analysis of Aquifex aeolicus lumazine synthase in complex with the inhibitor 3-(7-hydroxy-8-ribityllumazine-6-yl)propionic acid [Aquifex aeolicus]

Alfano, E.; Lentz, E.; Bellido, D.; Dus Santos, M.; Goldbaum, F.; Wigdorovitz, A.; Bravo-Almonacid, F. Expression of the multimeric and highly immunogenic Brucella spp. lumazine synthase fused to bovine rotavirus VP8D as a scaffold for antigen production in tobacco chloroplasts (2015), Front. Plant Sci., 6, 1170.
Organisms: Brucella sp., Brucella sp. 9-941
Function: physiological function (lumazine synthase from Brucella spp.is a highly immunogenic decameric protein which can accommodate foreign polypeptides or protein domains fused to its N-termini, markedly increasing their immunogenicity) [Brucella sp.]
Variants: chloroplast transformation vector and analysis of transgene integration. The BLS scaffold is assessed for in plants for recombinant vaccine development by N-terminally fusing BLS to bovine rotavirus VP8d and expressing the resulting fusion (BLS-VP8d) in Nicotiana tabacum chloroplasts. BLS-VP8d remains soluble and stable during all stages of plant development and even in lyophilized leaves stored at room temperature [Brucella sp.]
Subunits: decamer [Brucella sp.]
Cloning: construction of a fusion protein with enzyme BLS and inner core domain (VP8d) of VP8 spike protein from bovine rotavirus, subcloning in Escherichia coli, expression of the BLS-VP8d fusion protein in Nicotiana tabacum cv. Petit Havana leaf chloroplasts to evaluate the possible use of this antigen for vaccine development [Brucella sp.]
Application: medicine (the BLS scaffold is assessed for in plants for recombinant vaccine development by N-terminally fusing BLS to bovine rotavirus VP8d and expressing the resulting fusion (BLS-VP8d) in Nicotiana tabacum chloroplasts. BLS-VP8d remains soluble and stable during all stages of plant development and even in lyophilized leaves stored at room temperature) [Brucella sp.]

Du, Z.Q.; Wang, J.Y. A novel lumazine synthase molecule from Brucella significantly promotes the immune-stimulation effects of antigenic protein (2015), Genet. Mol. Res., 14, 13084-13095.
Organisms: Brucella suis
Function: physiological function (the lumazine synthase molecule from Brucella significantly promotes the immune-stimulation effects of antigenic proteins, e.g Omp31, overview)
Subunits: the recombinant enzyme polymerizes and exists in different forms, including as a dimer and pentamer, overview
Cloning: gene bls, recombinant expression of GST-tagged enzyme in Escherichia coli strain BL21(DE3), recombinant expression of enzyme BLS fused to protein omp31 as His-tagged protein in Escherichia coli strain BL21(DE3)
Purification: gene bls, recombinant GST-tagged enzyme BLS and recombinant His-tagged BLS-Omp31 fusion protein from Escherichia coli strain BL21(DE3) by glutathione affinity chromatography and nickel affinity chromatography, respectively, and tag removal using thrombin

Mejias, M.P.; Cabrera, G.; Fernandez-Brando, R.J.; Baschkier, A.; Ghersi, G.; Abrey-Recalde, M.J.; Miliwebsky, E.; Meiss, R.; Goldbaum, F.; Zylberman, V.; Rivas, M.; Palermo, M.S. Protection of mice against Shiga toxin 2 (Stx2)-associated damage by maternal immunization with a Brucella lumazine synthase-Stx2 B subunit chimera (2014), Infect. Immun., 82, 1491-1499.
Organisms: Brucella sp.
Function: physiological function (protection of mice against Shiga toxin 2 (Stx2)-associated damage by maternal immunization with a Brucella lumazine synthase-Stx2 B subunit chimera.Maternal immunization with BLSStx2B protein antigen as a possible approach for transferring anti-Stx2 protection to the offspring)
Cloning: recombinant expression of a His-tagged fusion protein BLS-Stx2B formed by the enzyme and the Shiga toxin B subunit
Purification: recombinant His-tagged fusion protein BLS-Stx2B by nickel affinity chromatography
Application: protection of mice against Shiga toxin 2 (Stx2)-associated damage by maternal immunization with a Brucella lumazine synthase-Stx2 B subunit chimera. The enzyme can be useful in vaccine development against enterohemorrhagic Shiga toxin (Stx)-producing Escherichia coli (EHEC), which causes a prodromal hemorrhagic enteritis, remaining the most common etiology of the typical or epidemic form of hemolytic-uremic syndrome. The EHEC challenge contributes to sustain a specific and protective immune response against Stx2

Mejias, M.P.; Ghersi, G.; Craig, P.O.; Panek, C.A.; Bentancor, L.V.; Baschkier, A.; Goldbaum, F.A.; Zylberman, V.; Palermo, M.S. Immunization with a chimera consisting of the B subunit of Shiga toxin type 2 and Brucella lumazine synthase confers total protection against Shiga toxins in mice (2013), J. Immunol., 191, 2403-2411.
Organisms: Brucella sp.
Function: molecular modelling of the recombinant BLS-Stx2B chimera fusing the C-terminal end of the structure of Stx2B, PDB ID IR4P, with the N-terminus of the crystallographic structure of enzyme BLS, PDB ID IDI0, through a decapeptide linker of sequence GSGSGSGSGS
Variants: construction of a chimera consisting of the B subunit of Shiga toxin type 2 and Brucella sp. lumazine synthase, BLS-Stx2B chimera, confers total protection against Shiga toxins in mice after immunization
Subunits: BLS folds as a decamer in the recombinant BLS-Stx2B chimera, i.e. a chimera consisting of the B subunit of Shiga toxin type 2 and Brucella sp. lumazine synthase
Molecular weight: 234000 Da (recombinant chimera consisting of the B subunit of Shiga toxin type 2 and Brucella sp. lumazine synthase, i.e. BLS-Stx2B chimera, gel filtration)
Cloning: recombinant expression of the enzyme in Escherichia coli, and of the enzyme fused to Shiga toxin 2 subunit B, resulting in the BLS-Stx2B chimera, in Escherichia coli strain JM109
Application: medicine (the striking feature of enterohemorrhagic Escherichia coli (EHEC) infections is the production of Shiga toxins (Stx) implicated in the development of the life-threatening hemolytic uremic syndrome. Immunization with a chimera consisting of the B subunit of Shiga toxin type 2 and Brucella sp. lumazine synthase confers total protection against Shiga toxins in mice, analysis of antibody efficacy against EHEC challenge. The enzyme can be used as transport vehhicle and antigen in vaccination against EHEC infections)

Tuan, P.; Zhao, S.; Kim, J.; Kim, Y.; Yang, J.; Li, C.; Kim, S.; Arasu, M.; Al-Dhabi, N.; Park, S. Riboflavin accumulation and molecular characterization of cDNAs encoding bifunctional GTP cyclohydrolase II/3,4-dihydroxy-2-butanone 4-phosphate synthase, lumazine synthase, and riboflavin synthase in different organs of Lycium chinense plant (2014), Molecules, 19, 17141-17153.
Organisms: Lycium chinense
Natural substrates and products: 1-deoxy-L-glycero-tetrulose 4-phosphate + 5-amino-6-(D-ribitylamino)uracil -> 6,7-dimethyl-8-(D-ribityl)lumazine + 2 H2O + phosphate
Function: metabolism (lumazine synthase is involved in the riboflavin biosynthetic pathway and catalyzes the condensation of 5-amino-6-ribitylamino-2,4(1H,3H)-pyrimidinedione with 3,4-dihydroxy-2-butanone-4-phosphate, which is obtained from ribulose 5-phosphate by 3,4-dihydroxy-2-butanone-4-phosphate synthase (DHBPS), yielding 6,7-dimethyl-8-ribityllumazine. Proposd riboflavin biosynthetic pathway in plants, overview); the enzyme carries an N-terminal extension typical for plant riboflavin biosynthetic proteins
Source tissue: flower; fruit (green fruits, and red fruits); leaf; the enzyme is constitutively expressed in all organs examined with the highest expression levels in leaves, lower expression in roots,, stems, and flowers, very low in green fruits; the isozyme LcLS2 is constitutively expressed in all organs examined with the highest expression levels in red fruits, low expression levels in green fruits and roots; root; stem
Subunits: x * 25070, LcLS1, sequence calculation; x * 25410, LcLS2, sequence calculation
Molecular weight: 25070 Da; 25410 Da
Cloning: gene LcLS1, DNA and amino acid sequence determination and analysis, sequence comparisons, quantitative real-time PCR expression analysis; gene LcLS2, DNA and amino acid sequence determination and analysis, sequence comparisons, quantitative real-time PCR expression analysis

Rossi, A.H.; Farias, A.; Fernandez, J.E.; Bonomi, H.R.; Goldbaum, F.A.; Berguer, P.M. Brucella spp. lumazine synthase induces a TLR4-mediated protective response against B16 melanoma in mice (2015), PLoS ONE, 10, e0126827.
Organisms: Brucella sp.
Function: physiological function (lumazine synthase (BLS) is a highly immunogenic decameric protein which can accept the fusion of foreign proteins at its ten N-termini. These chimeras are very efficient to elicit systemic and oral immunity without adjuvants. BLS signaling via Toll-like receptor 4 (TLR4) regulates innate and adaptive immune responses, inducing dendritic cell maturation and CD8+ T-cell cytotoxicity)
Variants: for evaluation of the effectiveness of enzyme BLS as a preventive vaccine, C57BL/6J mice are immunized with BLS or BLS-OVA, subcutaneous inoculation with B16-OVA melanoma, and analysis of the effect induced by BLS in TLR4-expressing B16 melanoma cells. BLS or BLS-OVA induce a significant inhibition of tumor growth, survival is increased, and 50% of mice immunized with the highest dose of BLS do not develop visible tumors
Subunits: decamer
Cloning: recombinant expression of enzyme BLS in Escherichia coli strain BL21 (DE3)
Purification: recombinant enzyme BLS from Escherichia coli strain BL21 (DE3) by dialysis, anion exchange chromatography, and gel filtration
Application: medicine (partially protective effect of enzyme BLS against B16 melanoma in mice generating a protective response at the first stages of tumor growth but not at later stages, therapeutic effect of BLS vaccination)

Min, J.; Kim, S.; Lee, J.; Kang, S. Lumazine synthase protein cage nanoparticles as modular delivery platforms for targeted drug delivery (2014), RSC Adv., 4, 48596-48600.
Organisms: Aquifex aeolicus
Function: metabolism enzyme AaLS catalyzes the penultimate step in riboflavin biosynthesis
Variants: development of lumazine synthase, isolated from hyperthermophile Aquifex aeolicus, as a modular delivery nanoplatform for the targeted delivery of diagnostic and/or therapeutic molecules depending on target cancer cells, method evaluation, overview. The enzyme is engineered for its binding and transport/ligand presentation function by mutation of rg108 to Cys, and insertion the RGD4C peptide with extra linker sequences (GGGCDCRGDCFCASGGG) to the position between residues 70 and 71, where the exterior loop is formed, allowing RGD4C peptides to adopt an active cyclic form through intramolecular disulfide bonds. In parallel, the SP94 peptide (SFSIIHTPILPL) is introduced at the C-terminal end of AaLS because the C-termini are on the exterior surface based on atomic resolution structural information and the linear form of SP94 peptide being the most active, ESI-TOF MS, UV/Vis spectrophotometric, and size-exclusion chromatographic analysis, overview. The construct binds selectively to their target cells, KB or HepG2 cells. Conjugation of bifunctional N-(3,4-dihydroxyphenethyl)-3-maleimido-propanamide to SP94-AaLS via a thiolmaleimide Michael-type addition and introduction of anti-cancer drug bortezomib (BTZ). The cytoxicity of HepG2 cells treated with BTZ-Catechol-SP94-AaLS also increases in a dose-dependent manner, similar to that of free BTZ, while SP94-AaLS without BTZ has almost no cytotoxicity on the cells Aquifex aeolicus; R108C site-directed mutagenesis
Subunits: More enzyme AaLS consists of 60 identical subunits that form an icosahedral capsid architecture with 15.4 nm exterior and 9 nm interior diameters
Application: molecular biology outside of the cell, the hollow spherical architecture of the enzyme capsid is used as a template for the encapsulation of cargo proteins, such as green fluorescent proteins, and HIV proteases, and fabrication of uniform layer-by-layer assemblies using non-covalent interactions between surface-displayed His6 and Ni-NTA of enzyme AaLS. The enzyme shows encapsulation capability and surface presentation of ligands, which represent the great potential of AaLS as a versatile delivery vehicle

Song, Y.; Kang, Y.J.; Jung, H.; Kim, H.; Kang, S.; Cho, H. Lumazine synthase protein nanoparticle-Gd(III)-DOTA conjugate as a T1 contrast agent for high-field MRI (2015), Sci. Rep., 5, 15656.
Organisms: Aquifex aeolicus
Variants: R108C (site-directed mutagenesis, substitution of the arginine residue at position 108 with cysteine, which is exposed on the exterior surface of the enzyme and can be used as a site for the attachment of small molecules. Construction of an in vivo applicable magnetic resonance positive contrast agent by conjugating Gd(III)-chelating agent complexes to lumazine synthase AaLS isolated from Aquifex aeolicus, measurement of T1 relaxation times of the Gd(III)-DOTA-AaLS, overview)
Application: analysis (development and characterization of an in vivo applicable magnetic resonance positive contrast agent by conjugating Gd(III)-chelating agent complexes to lumazine synthase isolated from Aquifex aeolicus (AaLS). The r1 relaxivity of Gd(III)-DOTA-AaLS-R108C is 16.49 mM/s and its r1/r2 ratio is 0.52 at the magnetic field strength of 7 T. The results of 3D MR angiography demonstrate the feasibility of vasculature imaging within 2 h of intravenous injection of the agent and a significant reduction in T1 values observed in the tumor region 7 h post-injection in the SCC-7 flank tumor model. Gd(III)-DOTA-AaLS-R108C can serve as a potential theranostic nanoplatform at high magnetic field strength)

Enzyme: EC 2.5.1.78: 6,7-dimethyl-8-ribityllumazine synthase.
Fornasari 2003, Names used: 6,7-dimethyl-8-ribityllumazine synthase 1 [Mesorhizobium loti, Sinorhizobium meliloti]; 6,7-dimethyl-8-ribityllumazine synthase 2 [Mesorhizobium loti, Sinorhizobium meliloti]; lumazine synthase 1 [Caulobacter vibrioides, Sinorhizobium meliloti]; lumazine synthase 2 [Caulobacter vibrioides, Sinorhizobium meliloti]; RibH [Actinobacillus pleuropneumoniae]; ribH1 [Caulobacter vibrioides, Sinorhizobium meliloti]; RibH2 [Caulobacter vibrioides, Sinorhizobium meliloti]
Kumar 2011, Protein: ribH (P66038)
Tuan 2012, Protein: L0C9N6
Talukdar 2012, Protein: rib4 (Q9UUB1) [Schizosaccharomyces pombe]
Bonomi 2010, Protein: ribH2 (P61711), ribH1 (Q57DY1) (ribH2 (P61711): isoform RibH2; ribH1 (Q57DY1): isoform RibH1)
Bonomi 2010, Names used: luminazine synthase; ribH1; RibH2
Shankar 2013, Protein: Q6FXA8 (gene RIB4A)
Shankar 2013, Names used: 6,7-dimethyl-8-(d-ribityl)lumazine synthase; lumazine synthase
Du 2016, Protein: ribH2 (P61711) (gene ribH2)
Du 2016, Names used: BLS; DMRL synthase 2 (UniProt); lumazine synthase; lumazine synthase 2 (UniProt); type II lumazine synthase (UniProt)
Birkenmeier 2014, Protein: ribH (P11998) (gene ribH)
Birkenmeier 2014, Names used: lumazine synthase; RibH
Ladenstein 2013, Protein: ribH (O66529) (gene ribH) [Aquifex aeolicus]; ribH (P11998) (gene ribH) [Bacillus subtilis]; ribH2 (Q2YKV1), ribH1 (Q2YNC6) (ribH2 (Q2YKV1): gene ribH2; gene ribH2; ribH1 (Q2YNC6): gene ribH1; gene ribH1) [Brucella abortus]; RIB4 (P50861) (gene Rib4) [Saccharomyces cerevisiae]
Ladenstein 2013, Names used: DMRL synthase [Saccharomyces cerevisiae]; lumazine synthase [Bacillus subtilis, Saccharomyces cerevisiae, Aquifex aeolicus, Brucella abortus]; RIB4 [Saccharomyces cerevisiae]
Alfano 2015, Protein: ribH2 (P61711) [Brucella sp., Brucella sp. 9-941]
Alfano 2015, Names used: BLS [Brucella sp.]; lumazine synthase [Brucella sp.]
Du 2015, Protein: ribH2 (P61711) (gene bls)
Du 2015, Names used: BLS; DMRL synthase 2 (UniProt); lumazine synthase; lumazine synthase 2 (UniProt); type II lumazine synthase (UniProt)
Mejias 2014, Names used: BLS; lumazine synthase
Mejias 2013, Names used: BLS; lumazine synthase
Tuan 2014, Protein: W0FEU6, W0FJR2 (W0FEU6: cv. Cheongmyeong, gene LcLS2; W0FJR2: cv. Cheongmyeong, gene LcLS1)
Tuan 2014, Names used: LcLS1; LcLS2; lumazine synthase
Rossi 2015, Protein: ribH2 (P61711)
Rossi 2015, Names used: BLS; lumazine synthase
Min 2014, Names used: AaLS; lumazine synthase
Song 2015, Protein: ribH (O66529)
Song 2015, Names used: lumazine synthase